mir722 (ZFIN:ZDB-MIRNAG-090929-299)
GO-CAM causal activity model. Organism: Danio rerio.

Annotated activities:
- dre-mir-722 acts causally upstream of or within regulation of neutrophil chemotaxis [genetic interaction: PMID 28954734]
- dre-mir-722 acts causally upstream of or within regulation of inflammatory response [mutant phenotype: PMID 28954734]
- dre-mir-722 acts causally upstream of or within miRNA-mediated gene silencing by mRNA destabilization (input rac2) [direct assay, mutant phenotype: PMID 28954734]